EC 3.2.1.139: alpha-glucuronidase (BRENDA) (part 2 of 3)
Reaction: an alpha-D-glucuronoside + H2O = an alcohol + D-glucuronate

Kiryu, T.; Nakano, H.; Kiso, T.; Murakami, H. Purification and characterization of a novel alpha-glucuronidase from Aspergillus niger specific for O-alpha-D-glucosyluronic acid alpha-D-glucosiduronic acid (2005), Biosci. Biotechnol. Biochem., 69, 522-529.
Organisms: Aspergillus niger
Substrates and products: no hydrolysis of O-alpha-D-glucosyluronic acid alpha-D-glucoside, O-alpha-D-glucosyluronic acid beta-D-glucosiduronic acid, O-alpha-D-glucosyluronic acid-(1,2)-beta-D-fructosiduronic acid, p-nitrophenyl-O-alpha-D-glucosiduronic acid, methyl-O-alpha-D-glucosiduronic acid, or 6-O-alpha-(4-O-alpha-D-glucosyluronic acid)-D-glucosyl-beta-cyclodextrine; O-alpha-D-glucosyluronic acid alpha-D-glucosiduronic acid + H2O -> alpha-D-glucosiduronic acid + beta-D-glucosiduronic acid (product: alpha-D-glucosiduronic acid and beta-D-glucosiduronic acid are produced in an equimolar ratio)
Metals and ions: Ag+ (2 mM, slight activation); Ca2+ (2 mM, slight activation); Cu2+ (2 mM, slight activation); K+ (2 mM, slight activation); Mg2+ (2 mM, slight activation); Na+ (2 mM, slight activation)
Inhibitors (-): Fe2+ (2 mM, weak inhibition); Fe3+ (2 mM, weak inhibition); Hg2+ (2 mM, 58% inhibition); Mn2+ (2 mM, weak inhibition); SDS (2 mM, 48% inhibition)
Subunits: dimer (2 * 58000, SDS-PAGE)
Molecular weight: 58000 Da (2 * 58000, SDS-PAGE); 120000 Da (gel filtration)
pH optimum: 3-3.5
Temperature optimum: 40 °C
Temperature range: 20-60 °C (20°C: about 35% of maximal activity, 60°C: about 60% of maximal activity)
pH stability: 2-4.5 (30°C, stable)
Thermal stability: 30 °C (pH 4.0, 24 h, stable below)
Names used: TrDCase

de Wet, B.J.; van Zyl, W.H.; Prior, B.A. Characterization of the Aureobasidium pullulans alpha-glucuronidase expressed in Saccharomyces cerevisiae (2006), Enzyme Microb. Technol., 38, 649-656.
Organisms: Aureobasidium pullulans, Aureobasidium pullulans NRRL Y-2311-1
Protein: NRRL Y-2311-1 [Aureobasidium pullulans, Aureobasidium pullulans NRRL Y-2311-1]
Substrates and products: aldobiouroniuc acid + H2O -> ? [Aureobasidium pullulans, Aureobasidium pullulans NRRL Y-2311-1]; aldopentaouronic acid + H2O -> ? [Aureobasidium pullulans, Aureobasidium pullulans NRRL Y-2311-1]
Subunits: x * 91000, calculated from sequence [Aureobasidium pullulans]
Molecular weight: 91000 Da (x * 91000, calculated from sequence) [Aureobasidium pullulans]
pH optimum: 5-6 [Aureobasidium pullulans]
Temperature optimum: 65 °C [Aureobasidium pullulans]
Cloning: expression in Saccharomyces cerevisiae [Aureobasidium pullulans]

Suresh, C.; Rusd, A.A.; Kitaoka, M.; Hayashi, K. Evidence that the putative alpha-glucosidase of Thermotoga maritima MSB8 is a pNP alpha-D-glucuronopyranoside hydrolyzing alpha-glucuronidase (2002), FEBS Lett., 517, 159-162.
Organisms: Thermotoga maritima, Thermotoga maritima MSB8 / DSM 3109 / ATCC 43589
Protein: MSB8 [Thermotoga maritima, Thermotoga maritima MSB8 / DSM 3109 / ATCC 43589]
Substrates and products: p-nitrophenyl-alpha-D-glucuronopyranoside + H2O -> p-nitrophenol + D-glucuronate [Thermotoga maritima, Thermotoga maritima MSB8 / DSM 3109 / ATCC 43589]
Metals and ions: Mn2+ (slightly increases activity, 1 mM required for maximal activity) [Thermotoga maritima]
Inhibitors (-): DTT (50 mM, required for maximal activity) [Thermotoga maritima]
KM: 1 mM for p-nitrophenyl-alpha-D-glucuronopyranoside [Thermotoga maritima]
kcat: 0.0018 s-1 for p-nitrophenyl-alpha-D-glucuronopyranoside [Thermotoga maritima]
pH optimum: 7.8 [Thermotoga maritima]
Temperature optimum: 60 °C [Thermotoga maritima]
pH stability: 5-11 (room temperature, 30 min, stable) [Thermotoga maritima]; 11.5 (room temperature, 30 min, 50% loss of activity) [Thermotoga maritima]
Cloning: expression in Escherichia coli [Thermotoga maritima]
Purification: recombinant [Thermotoga maritima]

Nagy, T.; Emami, K.; Fontes, C.M.; Ferreira, L.M.; Humphry, D.R.; Gilbert, H.J. The membrane-bound alpha-glucuronidase from Pseudomonas cellulosa hydrolyzes 4-O-methyl-D-glucuronoxylooligosaccharides but not 4-O-methyl-D-glucuronoxylan (2002), J. Bacteriol., 184, 4925-4929.
Organisms: Cellvibrio japonicus, Cellvibrio mixtus
Protein: agu67A (B3PC73) [Cellvibrio japonicus]; glcA67A (Q8VP73) [Cellvibrio mixtus]
Natural substrates and products: the role of the glucuronidase, in combination with cell-associated xylanases could be to hydrolyze decorated xylooligosaccharides, generated by extracellular hemicellulases, to xylose and 4-O-methyl-D-glucuronic acid, enabling the pseudomonad to preferentially utilize the sugars derived from these polymers [Cellvibrio japonicus]
Substrates and products: 4-O-methyl-D-glucuronoxylan + H2O -> 4-O-methyl-D-glucuronic acid + xylan [Cellvibrio japonicus]; aldobiouronic acid + H2O -> ? [Cellvibrio japonicus]; aldopentaouronic acid + H2O -> ? [Cellvibrio japonicus]; aldotetraouronic acid + H2O -> ? [Cellvibrio japonicus]; aldotriouronic acid + H2O -> 4-O-methyl-alpha-D-glucuronic acid + Xylbeta(1-4)Xylbeta(1-4)Xyl [Cellvibrio japonicus]
Localisation: membrane [Cellvibrio japonicus]
Subunits: dimer [Cellvibrio japonicus]
Molecular weight: 150000 Da (gel filtration) [Cellvibrio japonicus]
pH optimum: 6.3 [Cellvibrio japonicus]
pH range: 5-8 (pH 5: 20% of maximal activity, pH 8: about 60% of maximal activity) [Cellvibrio japonicus]
Thermal stability: 55 °C (rapid inactivation above) [Cellvibrio japonicus]
Stability: susceptible to proteinase attack, inactivation by trypsin is similar to the inactivation rate for the intracellular enzyme malate dehydrogenase [Cellvibrio japonicus]

Shallom, D.; Golan, G.; Shoham, G.; Shoham, Y. Effect of dimer dissociation on activity and thermostability of the alpha-glucuronidase from Geobacillus stearothermophilus: dissecting the different oligomeric forms of family 67 glycoside hydrolases (2004), J. Bacteriol., 186, 6928-6937.
Organisms: Geobacillus stearothermophilus, Geobacillus stearothermophilus T-6
Protein: recombinant enzyme [Geobacillus stearothermophilus, Geobacillus stearothermophilus T-6]
Substrates and products: 2-O-alpha-(4-O-methyl-alpha-D-glucuronosyl)-xylotriose + H2O -> 4-O-methyl-alpha-D-glucuronic acid + xylotriose (i.e. aldotetraouronic acid) [Geobacillus stearothermophilus, Geobacillus stearothermophilus T-6]
Variants: W328E/R329T (activity of the monomeric mutant enzyme is significantly lower than activity of dimeric wild-type enzyme) [Geobacillus stearothermophilus]; W328E/R329T/R665N (activity of the monomeric mutant enzyme is significantly lower than activity of dimeric wild-type enzyme, melting temperature is 0.5°C lower than. OPtimal temperature is around 35°C, compared to 65° for the wild-type enzym) [Geobacillus stearothermophilus]
Subunits: dimer (wild-type enzyme. The dimerization of AguA is essential for efficient catalysis and the dissociation into monomers results in subtle conformational changes in the structure which indirectly influence the active site region and reduce the activity) [Geobacillus stearothermophilus]; monomer (1 * 78339, mutant enzymeW328E/R329T, calculated from sequence) [Geobacillus stearothermophilus]; monomer (1 * 78381, mutant enzymeW328E/R329T/R665N, calculated from sequence) [Geobacillus stearothermophilus]; monomer (1 * 78500, mutant enzymes W328E/R329T/R665N and W328E/R329T, SDS-PAGE) [Geobacillus stearothermophilus]
Molecular weight: 78339 Da (1 * 78339, mutant enzymeW328E/R329T, calculated from sequence) [Geobacillus stearothermophilus]; 78381 Da (1 * 78381, mutant enzymeW328E/R329T/R665N, calculated from sequence) [Geobacillus stearothermophilus]; 78500 Da (1 * 78500, mutant enzymes W328E/R329T/R665N and W328E/R329T, SDS-PAGE) [Geobacillus stearothermophilus]
Temperature optimum: 35 °C (mutant enzyme W328E/R329T/R665N) [Geobacillus stearothermophilus]; 65 °C (wild-type enzyme) [Geobacillus stearothermophilus]
Temperature range: 20-55 °C (20°C: about 50% of maximal activity, 55°C: about 40% of maximal activity, mutant enzyme W328E/R329T/R665N) [Geobacillus stearothermophilus]; 60-70 °C (40°C: about 40% of maximal activity, 70°C: about 90% of maximal activity, wild-type enzyme) [Geobacillus stearothermophilus]
Thermal stability: 70 °C (20 min, wild-type enzyme and mutant enzyme W328E/R329T/R665N, about 10% loss of activity) [Geobacillus stearothermophilus]; 73 °C (melting temperature of mutant enzyme W328E/R329T/R665N is 72.9°C, melting temperature of wild-type enzyme is 73.4°C) [Geobacillus stearothermophilus]; 75 °C (20 min, wild-type enzyme loses 70% of its activity, mutant enzyme W328E/R329T/R665N copletely loses activity) [Geobacillus stearothermophilus]
Names used: AguA [Geobacillus stearothermophilus]

Nagy, T.; Nurizzo, D.; Davies, G.J.; Biely, P.; Lakey, J.H.; Bolam, D.N.; Gilbert, H.J. The alpha-glucuronidase, GlcA67A, of Cellvibrio japonicus utilizes the carboxylate and methyl groups of aldobiouronic acid as important substrate recognition determinants (2003), J. Biol. Chem., 278, 20286-20292.
Organisms: Cellvibrio japonicus
Substrates and products: 4-nitrophenyl-2-O-(4-O-methyl-alpha-D-glucuronosyl)-beta-D-xylopyranoside + H2O -> 4-nitrophenyl-D-xylopyranoside + 4-O-methyl-alpha-D-glucuronate; aldobiouronic acid + H2O -> ?
Inhibitors (-): 4-O-Methyl-D-glucuronic acid; D-glucose; D-glucuronic acid; D-xylose
Ki: 0.54 mM for 4-O-methyl-glucuronic acid (37°C, pH 7.0, wild-type enzyme); 3.84 mM for glucuronic acid (37°C, pH 7.0, wild-type enzyme); 64.3 mM for glucuronic acid (37°C, pH 7.0, mutant enzyme V210N); 69.5 mM for xylose (37°C, pH 7.0, wild-type enzyme); 77.1 mM for glucose (37°C, pH 7.0, wild-type enzyme); 78.3 mM for glucuronic acid (37°C, pH 7.0, mutant enzyme V210S)
KM: 0.19 mM for 4-nitrophenyl-2-O-(4-O-methyl-alpha-D-glucuronosyl)-beta-D-xylopyranoside (37°C, pH 7.0, mutant enzyme V210G); 0.21 mM for 4-nitrophenyl-2-O-(4-O-methyl-alpha-D-glucuronosyl)-beta-D-xylopyranoside (37°C, pH 7.0, wild-type enzyme); 0.69 mM for 4-nitrophenyl-2-O-(4-O-methyl-alpha-D-glucuronosyl)-beta-D-xylopyranoside (37°C, pH 7.0, mutant enzyme K288A); 0.82 mM for 4-nitrophenyl-2-O-(4-O-methyl-alpha-D-glucuronosyl)-beta-D-xylopyranoside (37°C, pH 7.0, mutant enzyme W543A); 0.86 mM for 4-nitrophenyl-2-O-(4-O-methyl-alpha-D-glucuronosyl)-beta-D-xylopyranoside (37°C, pH 7.0, mutant enzyme V210A); 1.6 mM for 4-nitrophenyl-2-O-(4-O-methyl-alpha-D-glucuronosyl)-beta-D-xylopyranoside (37°C, pH 7.0, mutant enzyme K360A); 2.1 mM for 4-nitrophenyl-2-O-(4-O-methyl-alpha-D-glucuronosyl)-beta-D-xylopyranoside (37°C, pH 7.0, mutant enzyme W160A)
kcat: 0.014 s-1 for 4-nitrophenyl-2-O-(4-O-methyl-alpha-D-glucuronosyl)-beta-D-xylopyranoside (37°C, pH 7.0, mutant enzyme K288A); 0.09 s-1 for 4-nitrophenyl-2-O-(4-O-methyl-alpha-D-glucuronosyl)-beta-D-xylopyranoside (37°C, pH 7.0, mutant enzyme W160A); 0.2 s-1 for 4-nitrophenyl-2-O-(4-O-methyl-alpha-D-glucuronosyl)-beta-D-xylopyranoside (37°C, pH 7.0, mutant enzyme K360A); 0.38 s-1 for 4-nitrophenyl-2-O-(4-O-methyl-alpha-D-glucuronosyl)-beta-D-xylopyranoside (37°C, pH 7.0, mutant enzyme W543A); 127 s-1 for 4-nitrophenyl-2-O-(4-O-methyl-alpha-D-glucuronosyl)-beta-D-xylopyranoside (37°C, pH 7.0, mutant enzyme V210G); 143 s-1 for 4-nitrophenyl-2-O-(4-O-methyl-alpha-D-glucuronosyl)-beta-D-xylopyranoside (37°C, pH 7.0, wild-type enzyme); 220 s-1 for 4-nitrophenyl-2-O-(4-O-methyl-alpha-D-glucuronosyl)-beta-D-xylopyranoside (37°C, pH 7.0, mutant enzyme V210A)
Variants: E292A (inactive mutant enzyme); K288A (kcat/KM for the substrate 4-nitrophenyl-2-O-(4-O-methyl-alpha-D-glucuronosyl)-beta-D-xylopyranoside is 0.003% of wild-type value); K360A (kcat/KM for the substrate 4-nitrophenyl-2-O-(4-O-methyl-alpha-D-glucuronosyl)-beta-D-xylopyranoside is 0.019% of wild-type value); R325A (kcat/KM for the substrate 4-nitrophenyl-2-O-(4-O-methyl-alpha-D-glucuronosyl)-beta-D-xylopyranoside is 0.000096% of wild-type value); V210A (kcat/KM for the substrate 4-nitrophenyl-2-O-(4-O-methyl-alpha-D-glucuronosyl)-beta-D-xylopyranoside is 38% of wild-type value); V210G (kcat/KM for the substrate 4-nitrophenyl-2-O-(4-O-methyl-alpha-D-glucuronosyl)-beta-D-xylopyranoside is identical to wild-type value); V210N (kcat/KM for the substrate 4-nitrophenyl-2-O-(4-O-methyl-alpha-D-glucuronosyl)-beta-D-xylopyranoside is 9.4% of wild-type value); V210S (kcat/KM for the substrate 4-nitrophenyl-2-O-(4-O-methyl-alpha-D-glucuronosyl)-beta-D-xylopyranoside is 4.3% of wild-type value); W160A (kcat/KM for the substrate 4-nitrophenyl-2-O-(4-O-methyl-alpha-D-glucuronosyl)-beta-D-xylopyranoside is 0.0064% of wild-type value); W543A (kcat/KM for the substrate 4-nitrophenyl-2-O-(4-O-methyl-alpha-D-glucuronosyl)-beta-D-xylopyranoside is 0.069% of wild-type value)
Crystal structure: crystal structure of mutant E292A in complex with its substrate aldobiouronic acid
Names used: GlcA67A

Heneghan, M.N.; McLoughlin, L.; Murray, P.G.; Tuohy, M.G. Cloning, characterization and expression analysis of alpha -glucuronidase from the thermophilic fungus Talaromyces emersonii (2007), Enzyme Microb. Technol., 41, 677-682.
Organisms: Rasamsonia emersonii, Rasamsonia emersonii CBS 814.70
Substrates and products: aldopentaouronic acid + H2O -> ? [Rasamsonia emersonii, Rasamsonia emersonii CBS 814.70]; aldotetraouronic acid + H2O -> ? [Rasamsonia emersonii, Rasamsonia emersonii CBS 814.70]
Activators (+): solka floc (low levels of activity) [Rasamsonia emersonii]; xylan (induces activity, maximum activity on beechwood xylan, activity also on oat spelt and birchwood xylan, low levels of activity on wheat arabinoxylan and larchwood xylan) [Rasamsonia emersonii]
Inhibitors (-): D-glucose (represses) [Rasamsonia emersonii]; D-glucuronic acid (represses) [Rasamsonia emersonii]
Post-translational modification: twenty putative N-glycosylation sites and four O-glycosylation sites [Rasamsonia emersonii]
Molecular weight: 91600 Da (sequence analysis) [Rasamsonia emersonii]
pH optimum: 5 [Rasamsonia emersonii]
Temperature optimum: 50 °C [Rasamsonia emersonii]
pI: 6.1 (sequence analysis) [Rasamsonia emersonii]
Cloning: into pGEM-T Easy vector, plasmids maintained in Escherichia coli JM109 [Rasamsonia emersonii]
Names used: AguA [Rasamsonia emersonii]

Kiryu, T.; Nakano, H.; Kiso, T.; Murakami, H. Immobilization of alpha -glucuronidase specific for O-alpha -D-glucosyluronic acid alpha -D-glucosiduronic acid from Aspergillus niger and production of D-glucuronic acid (2006), J. Appl. Glycosci., 53, 181-185.
Organisms: Aspergillus niger
Substrates and products: O-alpha-D-glucosyluronic acid alpha-D-glucosiduronic acid the immobilized enzyme completely hydrolyzes 100 mM of the substrate; products: D-glucuronic acid
Activators (+): glutaraldehyde stabilizes
Inhibitors (-): D-glucuronic acid significantly inhibits in the presence of over 200 mM substrate, complete hydrolysis of 500 mM substrate is accomplished when D-glucuronic acid concentration is kept below 300-400 mM
Temperature optimum: 40 immobilized TreDCase
pH stability: 2 4 immobilized TreDCase
Purification: partially purified by gel filtration
Application: immobilized enzyme is effective in high yield production of D-glucuronic acid
Names used: TreDCase
Specific activity (µmol/min/mg): 61 partially purified enzyme
Temperature Stability [°C]: below 40°C, immobilized TreDCase, treatment with glutaraldehyde does not affect thermostability
pH Optimum: 3.0-3.5, immobilized TreDCase

Lee, C.C.; Wagschal, K.; Kibblewhite-Accinelli, R.E.; Orts, W.J.; Robertson, G.H.; Wong, D.W. An alpha-glucuronidase enzyme activity assay adaptable for solid phase screening (2009), Appl. Biochem. Biotechnol., 155, 314-320.
Organisms: Geobacillus stearothermophilus, Geobacillus stearothermophilus T6
Protein: aguA (Q09LY5) (T6) [Geobacillus stearothermophilus, Geobacillus stearothermophilus T6]
Natural substrates and products: 1,2-linked glucuronic acid of non-reducing xylose-oligosaccahrides + H2O -> D-glucuronic acid + ? (hemicellulose consists mostly of xylan, a polymer of beta-1,4-linked xylose residues, and has among others side chains of glucuronic acid, attached by 1,2-glycosidic bonds) [Geobacillus stearothermophilus, Geobacillus stearothermophilus T6]
Substrates and products: aldouronic acid + H2O -> D-xylose + 4-O-methyl-D-glucuronic acid (mixtures of aldobiouronic, aldottriouronic, aldotetraouronic, and aldopentaouronic acid, glucuronic acid groups attached via 1,2-linkage to xylose or non-reducing terminal residue of xylose-oligosaccharides; product: direct product of aldobiouronic acid) [Geobacillus stearothermophilus, Geobacillus stearothermophilus T6]
Cloning: Escherichia coli BL21(DE3)pLysE, Luria-Bertani broth, 37°C, plasmid pET29-Gste-AG-his-S [Geobacillus stearothermophilus]
Purification: soluble phase onto HisTrap HP column, eluted with imidazole gradient in sodium phosphate buffer, pH 8, and 300 mM sodium chloride [Geobacillus stearothermophilus]
Application: molecular biology (screening instrument to find alpha-glucuronidase genes in DNA libraries in solid phase that enables higher throughput compared to liquid phase assays - screening of 50000 clones per 15-cm petri dish, addition of beta-xylosidase increases signal, the enzyme is important in facilitating the cellulose breakdown for biofuel production) [Geobacillus stearothermophilus]
Names used: alpha-glucuronidase [Geobacillus stearothermophilus]

Ryabova, O.; Vrsanska, M.; Kaneko, S.; van Zyl, W.H.; Biely, P. A novel family of hemicellulolytic alpha-glucuronidase (2009), FEBS Lett., 583, 1457-1462.
Organisms: Scheffersomyces stipitis
Protein: PICST_61283 (A3LY17) (gene ABN67901, EMBL; CBS 6054)
Substrates and products: 4-O-Me-GlcAalpha(1-2)Xylbeta(1-4)Xylbeta(1-4)Xyl + H2O -> 4-O-methyl-alpha-D-glucuronic acid + Xylbeta(1-4)Xylbeta(1-4)Xyl (from beechwood, de-estrification of the methyl ester of MeGlcA with glucuronoyl esterase; product: de-estrification of the methyl ester of MeGlcA with glucuronoyl esterase); 4-O-Me-GlcAalpha(1-2)Xylbeta(1-4)Xylbeta(1-4)[4-O-Me-GlcAalpha(1-2)]Xylbeta(1-4)Xyl + H2O -> 4-O-methyl-alpha-D-glucuronic acid + Xylbeta(1-4)Xylbeta(1-4)[4-O-Me-GlcAalpha(1-2)]Xylbeta(1-4)Xyl (hydrolysis product of endoxylanases on glucuronoxylan; product: de-estrification of the methyl ester of MeGlcA with glucuronoyl esterase); GlcAalpha(1-2)Xylbeta(1-4)Xylbeta(1-4)[GlcAalpha(1-2)]Xylbeta(1-4)Xyl + H2O -> alpha-D-glucuronic acid + Xylbeta(1-4)Xylbeta(1-4)[GlcAalpha(1-2)]Xylbeta(1-4)Xyl (generated from the action of endoxylanases on polysaccharides; product: de-estrification of the methyl ester of MeGlcA with glucuronoyl esterase)
Subunits: x * 120000, SDS-PAGE
Molecular weight: 120000 Da (SDS-PAGE with 2 sets of protein markers: Fermentas no. SM0431, SERVA no. 39216)
pH optimum: 4.4
pH range: 4-5.5 (at pH 4.0 25.5% and at pH 5.5 51.6% activity)
Temperature optimum: 60 °C (protein unstable at this temperature with 50% activity loss in 30 min)
pI: 4 (isoelectrofocusing on Multiphor II system using SEVALYT PRECOTES gels and markers from 3-10); 4.6 (calculated from sequence)
Thermal stability: 40 °C (stable for at least 3 h, at optimal temperature loss of 50% activity after 30 min)
Cloning: Pichia stipitis CBS 6054 grown in YNB medium, cells washed and suspended in YNB medium with a xylooligosaccharide misture and methyl-beta-xylopyranoside, 30°C, 24 h, shaker
Purification: supernatant concentrated on Amicon 10 kDa cut-off membranes, anion-exchange chromatography on HiTrap DEAE-FF column with NaCl gradient in 50 mM sodium-phosphate buffer, pH 7.0, fractions between 0.2 and 0.25 M NaCl pooled, concentrated, desalted, equilibrated in 50 mM acetate buffer, pH 4.0, with 2 M (NH4)2SO4, subjected to hydrophobic interaction chromatography on Butyl-FF column, eluted with (NH4)2SO4 gradient, active fractions between 1.1 and 0.61 M (NH4)2SO4 pooled, desalted, concentrated, subjected to 2 additional anion-exchange chromatography steps on Tricorn MonoQ 5/50GL column, first equilibrated with 50 mM sodium acetate buffer, pH 4.0, eluted with NaCl gradient, then equilibrated with 50 mM sodium phosphate buffer, pH 7.0 and NaCl gradient, concentration with Microcon 10 kDa cut-off membrane filter
Names used: alpha-glucuronidase

Nong, G.; Rice, J.D.; Chow, V.; Preston, J.F. Aldouronate utilization in Paenibacillus sp. strain JDR-2: Physiological and enzymatic evidence for coupling of extracellular depolymerization and intracellular metabolism (2009), Appl. Environ. Microbiol., 75, 4410-4418.
Organisms: Paenibacillus sp.
Substrates and products: 4-O-methyl-alpha-D-glucopyranuronosyl-(1-2)-beta-D-xylopyranosyl-(1-4)-beta-D-xylopyranose + H2O -> 4-O-methyl-alpha-D-glucuronic acid + beta-D-xylopyranose; 4-O-methyl-alpha-D-glucopyranuronosyl-(1-2)-beta-D-xylopyranosyl-(1-4)-beta-D-xylopyranosyl-(1-4)-beta-D-xylopyranose + H2O -> 4-O-methyl-alpha-D-glucuronic acid + beta-D-xylopyranosyl-(1-4)-beta-D-xylopyranosyl-(1-4)-beta-D-xylopyranose
pH optimum: 5.5 (at 37°C, using methylglucuronoxylose as substrate)
Temperature optimum: 40 °C (at pH 6.0, using methylglucuronoxylose as substrate)
pH stability: 5 (AguA exhibits 85% of its maximal activity at pH 5.0)
Thermal stability: 50 °C (AguA shows 54% of the maximal activity at 50°C)
Cloning: expressed in Escherichia coli Rosetta(DE3) cells
Purification: HiTrap column chromatography
Names used: AguA; GH67 alpha-glucuronidase

Iihashi, N.; Nagayama, J.; Habu, N.; Konno, N.; Isogai, A. Enzymatic degradation of amylouronate (alpha-(1->4)-linked glucuronan) by alpha-glucuronidase from Paenibacillus sp. TH501b (2009), Carbohydr. Polym., 77, 59-64.
Organisms: Paenibacillus sp., Paenibacillus sp. TH501b
Substrates and products: amylouronate + H2O -> D-glucuronate + ? (AUH-I is highly specific to amylouronate, amylouronate is alpha-(1,4)-linked polyglucuronic acid sodium salt or alpha-(1,4)-linked glucuronan, AUH-I hydrolyses amylouronate exolytically) [Paenibacillus sp., Paenibacillus sp. TH501b]
Specific activity: 0.07 µmol/min/mg (crude extract) [Paenibacillus sp.]; 2.8 µmol/min/mg (after 41.5fold purification) [Paenibacillus sp.]
Subunits: heterodimer (1 *80000 + 1 * 46000, SDS-PAGE) [Paenibacillus sp.]
Molecular weight: 46000 Da (1 *80000 + 1 * 46000, SDS-PAGE) [Paenibacillus sp.]; 115000 Da (native AUH-I, gel filtration) [Paenibacillus sp.]
pH optimum: 6-7 [Paenibacillus sp.]
pH range: 5-8 [Paenibacillus sp.]
Temperature optimum: 30 °C [Paenibacillus sp.]
Temperature range: 20-40 °C [Paenibacillus sp.]
pH stability: 4-9 (almost no enzyme activity appears at pHs lower than 4.0 and higher than 9.0) [Paenibacillus sp.]
Thermal stability: 10-40 °C (AUH-I is stable at 10-40°C, but starts to lose the activity above 40°C) [Paenibacillus sp.]
Purification: Toyopearl SuperQ column chromatography, Toyopearl phenyl column chromatography, Resource Q column chromatography, and TSKgel G3000SWXL gel filtration [Paenibacillus sp.]
Application: synthesis (hydrolysis of amylouronate to glucuronate by AUH-I) [Paenibacillus sp.]
Names used: alpha-glucosiduronate glucuronohydrolase [Paenibacillus sp.]; amylouronate hydrolase-I [Paenibacillus sp.]; AUH-I [Paenibacillus sp.]

Fujimoto, Z.; Ichinose, H.; Biely, P.; Kaneko, S. Crystallization and preliminary crystallographic analysis of the glycoside hydrolase family 115 alpha-glucuronidase from Streptomyces pristinaespiralis (2011), Acta Crystallogr. Sect. F, 67, 68-71.
Organisms: Streptomyces pristinaespiralis
Protein: SSDG_01527 (B5H8Y8)
Substrates and products: aldopentauronic acid + H2O -> 4-O-methyl-D-glucuronic acid + Xylbeta(1-4)Xylbeta(1-4)Xylbeta(1-4)Xylbeta(1-4)Xyl (i.e. 2''-O-alpha-(4-O-methyl-alpha-D-glucuronosyl)-xylotetraose); beechwood xylan + H2O -> 4-O-methyl-D-glucuronic acid + D-glucuronic acid + ?; birchwood xylan + H2O -> 4-O-methyl-D-glucuronic acid + D-glucuronic acid
Subunits: x * 111000, SDS-PAGE; x * 114000, calculated from amino acid sequence
Molecular weight: 111000 Da (x * 111000, SDS-PAGE); 114000 Da (x * 114000, calculated from amino acid sequence)
Crystal structure: sitting drop vapor diffusion method, using 20% (w/v) PEG 2000 MME and 0.1 M Tris pH 7.0
Cloning: expressed in Escherichia coli Tuner (DE3) cells
Purification: Ni-NTA agarose column chromatography, DEAE-Sepharose column chromatography, and Superose 12 gel filtration
Names used: GlcA115A

Kolenova, K.; Ryabova, O.; Vrsanska, M.; Biely, P. Inverting character of family GH115 alpha-glucuronidases (2010), FEBS Lett., 584, 4063-4068.
Organisms: Scheffersomyces stipitis, Schizophyllum commune, Schizophyllum commune ATCC 38548
Substrates and products: aldohexaouronic acid + H2O -> ? [Scheffersomyces stipitis]; aldohexaouronic acid + H2O -> ? (best substrate) [Schizophyllum commune, Schizophyllum commune ATCC 38548]; aldopentaouronic acid + H2O -> 4-O-methyl-D-glucuronic acid + Xylbeta(1-4)Xylbeta(1-4)Xylbeta(1-4)Xylbeta(1-4)Xyl [Scheffersomyces stipitis]; aldopentauronic acid + H2O -> 4-O-methyl-D-glucuronic acid + Xylbeta(1-4)Xylbeta(1-4)Xylbeta(1-4)Xylbeta(1-4)Xyl [Schizophyllum commune, Scheffersomyces stipitis, Schizophyllum commune ATCC 38548]; aldotetrauronic acid + H2O -> ? [Schizophyllum commune, Scheffersomyces stipitis, Schizophyllum commune ATCC 38548]; aldotetrauronic acid + H2O -> ? (best substrate) [Scheffersomyces stipitis]; aldotriouronic acid + H2O -> 4-O-methyl-alpha-D-glucuronic acid + Xylbeta(1-4)Xylbeta(1-4)Xyl [Schizophyllum commune, Scheffersomyces stipitis, Schizophyllum commune ATCC 38548]; beechwood glucuronoxylan + H2O -> ? [Schizophyllum commune, Scheffersomyces stipitis, Schizophyllum commune ATCC 38548]; glucuronoxylan + H2O -> 4-O-methyl-D-glucuronic acid + ? [Schizophyllum commune, Scheffersomyces stipitis]; reduced aldopentaouronic acid + H2O -> 4-O-methyl-D-glucuronic acid + ? [Schizophyllum commune]
Purification: Superose 12 gel filtration [Schizophyllum commune, Scheffersomyces stipitis]
Names used: Agu115 [Schizophyllum commune, Scheffersomyces stipitis]

Anane, E.; van Rensburg, E.; Goergens, J. Optimisation and scale-up of alpha-glucuronidase production by recombinant Saccharomyces cerevisiae in aerobic fed-batch culture with constant growth rate (2013), Biochem. Eng. J., 81, 1-7.
Organisms: Scheffersomyces stipitis
Function: evolution the enzyme is a member of the family GH 115
Cloning: recombinant expression in Saccharomyces cerevisiae strain MH1000pbk, optimisation and scale-up of enzyme production in aerobic fed-batch culture with constant growth rate, strain growth parameters at at 30°C and pH 5.5, and growth and production profiles , overview. The enzyme is secreted into the culture supernatant
Purification: recombinant enzyme from Saccharomyces cerevisiae strain MH1000pbk by ultrafiltration

Rosa, L.; Ravanal, M.C.; Mardones, W.; Eyzaguirre, J. Characterization of a recombinant alpha-glucuronidase from Aspergillus fumigatus (2013), Fungal Biol., 117, 380-387.
Organisms: Aspergillus fumigatus, Aspergillus fumigatus A1163
Substrates and products: alpha-glucuronidases act on xylan side-chains and release methyl glucuronic acid residues. The enzyme is active on xylooligosaccharides generated from birchwood glucuronoxylan by a family 10 endoxylanase and on a mixture of aldouronic acids. No activity with birchwood glucuronoxylan [Aspergillus fumigatus, Aspergillus fumigatus A1163]
Specific activity: 0.29 µmol/min/mg (recombinant His-tagged enzyme from Pichia pastoris, pH 5.0, 28°C) [Aspergillus fumigatus]; 1.09 µmol/min/mg (fungus native culture supernatant, pH 5.0, 28°C) [Aspergillus fumigatus]
Function: evolution (the enzyme is classified in family 67 of the glycosyl hydrolases) [Aspergillus fumigatus]; metabolism (the enzyme acts in synergy with endoxylanases and other xylanolytic enzymes in the biodegradation of xylan) [Aspergillus fumigatus]; the enzyme binds strongly to cellulose, thus it likely possesses a carbohydrate binding module [Aspergillus fumigatus]
Localisation: extracellular [Aspergillus fumigatus]
Source tissue: growth substrate is birchwood xylan [Aspergillus fumigatus]
Molecular weight: 91730 Da (recombinant mature enzyme, sequence calculation) [Aspergillus fumigatus]
pH optimum: 4.5-5 [Aspergillus fumigatus]
Temperature optimum: 37 °C [Aspergillus fumigatus]
Cloning: from strain A1163, DNA and amino acid sequence determination and analysis, sequence comparisons, recombinant expression of His-tagged enzyme in Pichia pastoris [Aspergillus fumigatus]
Purification: recombinant His-tagged enzyme from Pichia pastoris by nickel affinity chromatography [Aspergillus fumigatus]
Names used: AguA [Aspergillus fumigatus]

Rogowski, A.; Basle, A.; Farinas, C.S.; Solovyova, A.; Mortimer, J.C.; Dupree, P.; Gilbert, H.J.; Bolam, D.N. Evidence that GH115 alpha-glucuronidase activity, which is required to degrade plant biomass, is dependent on conformational flexibility (2014), J. Biol. Chem., 289, 53-64.
Organisms: Bacteroides ovatus
Protein: A7M022
Natural substrates and products: the enzyme hydrolyzes methyl-alpha-D-glucuronic acid side chains from the internal regions of xylan. The enzyme is required to undergo a substantial conformational change to form a productive Michaelis complex with glucuronoxylan
Substrates and products: beechwood xylan + H2O -> ?; birchwood xylan + H2O -> ?; hydrolysis of the glucurono-xylooligosaccharides derived from mature Arabidopsis thaliana wild-type and gux1gux2 stems as well as wild-type willow, barley, sugar cane, and Miscanthus stems, BoAgu115A is an alpha-glucuronidase that targets the uronic acids that decorate xylans
KM: 0.3 mM for birchwood xylan (recombinant wild-type enzyme, pH 6.5, 37°C, GH30 glucuronoxylan-specific xylanase treated substrate); 0.4 mM for beechwood xylan (recombinant wild-type enzyme, pH 6.5, 37°C); 0.9 mM for beechwood xylan (recombinant wild-type enzyme, pH 6.5, 37°C); 1.1 mM for birchwood xylan (recombinant wild-type enzyme, pH 6.5, 37°C, GH30 glucuronoxylan-specific xylanase treated substrate)
kcat: 11.08 s-1 for birchwood xylan (recombinant wild-type enzyme, pH 6.5, 37°C, GH30 glucuronoxylan-specific xylanase treated substrate); 11.6 s-1 for beechwood xylan (recombinant wild-type enzyme, pH 6.5, 37°C); 13.95 s-1 for beechwood xylan (recombinant wild-type enzyme, pH 6.5, 37°C); 14.37 s-1 for birchwood xylan (recombinant wild-type enzyme, pH 6.5, 37°C, GH30 glucuronoxylan-specific xylanase treated substrate)
kcat/KM: 13.06 mM-1 s-1 for birchwood xylan (recombinant wild-type enzyme, pH 6.5, 37°C, GH30 glucuronoxylan-specific xylanase treated substrate); 15.5 mM-1 s-1 for beechwood xylan (recombinant wild-type enzyme, pH 6.5, 37°C); 36.95 mM-1 s-1 for birchwood xylan (recombinant wild-type enzyme, pH 6.5, 37°C, GH30 glucuronoxylan-specific xylanase treated substrate); 119 mM-1 s-1 for beechwood xylan (recombinant wild-type enzyme, pH 6.5, 37°C)
Function: evolution (the enzyme is a member of the glycoside hydrolase family 115, GH115); the crystal structure of BoAgu115A reveals a four-domain protein in which the active site, comprising a pocket that abuts a cleft-like structure, is housed in the second domain that adopts a TIM barrel-fold. The third domain, a five-helical bundle, and the C-terminal beta-sandwich domain make inter-chain contacts leading to protein dimerization, topology of the xylan binding cleft of the enzyme. Active site structure, overview. Residue Arg328 may contribute to substrate binding by also interacting with the carboxylate of the glucuronic acid substrate, residue His422 is a component of the catalytic apparatus
Variants: D192A (site-directed mutagenesis, the mutation has no effect on the enzyme activity); D206A (site-directed mutagenesis, the mutant shows highly reduced activity compared to the wild-type enzyme); D332A (site-directed mutagenesis, inactive mutant); D396N (site-directed mutagenesis, the mutant shows highly reduced activity compared to the wild-type enzyme); D478A (site-directed mutagenesis, the mutation has no effect on the enzyme activity); E162A (site-directed mutagenesis, the mutation has no effect on the enzyme activity); E375A (site-directed mutagenesis, the mutant shows highly reduced activity compared to the wild-type enzyme); E782A (site-directed mutagenesis, the mutant shows reduced activity compared to the wild-type enzyme); E785A (site-directed mutagenesis, the mutant shows reduced activity compared to the wild-type enzyme); H275A (site-directed mutagenesis, the mutant shows highly reduced activity compared to the wild-type enzyme); H275A/H422A (site-directed mutagenesis, inactive mutant); H422A (site-directed mutagenesis, the mutant shows highly reduced activity compared to the wild-type enzyme); K374A (site-directed mutagenesis, the mutant shows highly reduced activity compared to the wild-type enzyme); deletion of C-terminal residues 1-526, 1-639, and 1-665 results in inactive enzyme mutants; N205A (site-directed mutagenesis, the mutant shows reduced activity compared to the wild-type enzyme); N398A (site-directed mutagenesis, the mutant shows highly reduced activity compared to the wild-type enzyme); N462A (site-directed mutagenesis, the mutant shows highly reduced activity compared to the wild-type enzyme); R328A (site-directed mutagenesis, the mutant shows highly reduced activity compared to the wild-type enzyme); W169A (site-directed mutagenesis, the mutation has no effect on the enzyme activity); W249A (site-directed mutagenesis, the mutant shows highly reduced activity compared to the wild-type enzyme); Y373A (site-directed mutagenesis, the mutant shows highly reduced activity compared to the wild-type enzyme); Y420A (site-directed mutagenesis, the mutant shows highly reduced activity compared to the wild-type enzyme); Y425A (site-directed mutagenesis, the mutant shows reduced activity compared to the wild-type enzyme); Y788A (site-directed mutagenesis, the mutant shows reduced activity compared to the wild-type enzyme); Y792A (site-directed mutagenesis, the mutant shows highly reduced activity compared to the wild-type enzyme)
Subunits: homodimer (2 * 85000, about, sequence calculation); the enzyme consists of four distinct domains, which are connected by extended loops, structure overview
Molecular weight: 85000 Da (2 * 85000, about, sequence calculation); 199000 Da (analytical ultracentrifugation, recombinant wild-type enzyme)
pH optimum: 7
Temperature optimum: 37 °C (assay at)
Crystal structure: purified recombinant His6-tagged wild-type and selenomethionine-labeled enzyme or enzyme complexed with alpha-D-glucuronic acid, 10 mg/ml protein mixed with 19% PEG3350, 0.2 M sodium citrate, pH 5.5, soaking with 300 mM glucuronic acid for the complexed structure, use of mother liquor supplemented with 15% v/v PEG 400 or paratone N oil as cryoprotectant, X-ray diffraction structure determination and analysis at 2.14-3.0 A resolution
Cloning: recombinant expression of His6-tagged enzyme in Escherichia coli strain BL21(DE3)
Purification: recombinant His6-tagged enzyme from Escherichia coli strain BL21(DE3) to homogeneity by immobilized metal ion affinity chromatography and gel filtration
Names used: BoAgu115A; GH115 glucuronidase